MNXR144356: D-stereospecific aminopeptidase

Reaction: D-alanine + butylamine = D-Alanine n-butylamide + H2O
Not balanced or not checked.
EC numbers: 3.4.11.19 (D-stereospecific aminopeptidase)

The same reaction in each source database:
- SABIO-RK 11817: H2O + D-Alanine n-butylamide = D-Alanine + Butylamine
